Organism: Staphylococcus aureus (strain COL)

Sub-pathway: XMP from IMP
Step 1 of 1: Inosine-5'-monophosphate dehydrogenase, gene guaB (SACOL0460), UniProt Q5HIQ7, EC 1.1.1.205
  IMP + NAD(+) + H2O = XMP + NADH + H(+) [RHEA:11708]
  Cofactors: K(+)
  Regulation: Mycophenolic acid (MPA) is a non-competitive inhibitor that prevents formation of the closed enzyme conformation by binding to the same site as the amobile flap. In contrast, mizoribine monophosphate (MZP) is a competitive inhibitor that induces the closed conformation. MPA is a potent inhibitor of mammalian IMPDHs but a poor inhibitor of the bacterial enzymes. MZP is a more potent inhibitor of bacterial IMPDH.
  Function: Catalyzes the conversion of inosine 5'-phosphate (IMP) to xanthosine 5'-phosphate (XMP), the first committed and rate-limiting step in the de novo synthesis of guanine nucleotides, and therefore plays an important role in the regulation of cell growth.
  Evidence for the pathway: by sequence model

Pathway: XMP biosynthesis via de novo pathway (purine metabolism) in Staphylococcus aureus (strain COL).
